MNXR157204: Exchange of TyrLeuArg

Reaction: Tyrosyl-Leucyl-Arginine [side 1] = Tyrosyl-Leucyl-Arginine [side 2]
Mass and charge balanced. Transport between compartments.
Compounds:
- Tyrosyl-Leucyl-Arginine (MNXM744965; biggM:tyrleuarg), C21H35N6O5, charge 1, SMILES CC(C)C[C@H](NC(=O)[C@H](N)CC1=CC=C(O)C=C1)C(=O)N[C@H](CCCNC(N)=[NH2+])C(=O)O

The same reaction in each source database:
- BiGG EX_tyrleuarg_e (Exchange of TyrLeuArg): Tyrosyl-Leucyl-Arginine [model boundary] = Tyrosyl-Leucyl-Arginine [extracellular]
